One subsystem of papla-GEM, a genome-scale metabolic model of Papiliotrema laurentii: 2 reactions and 3 genes.

1. urea carboxylase, EC 3.5.1.54, 6.3.4.6
   ATP + bicarbonate + urea => ADP + H+ + phosphate + urea-1-carboxylic acid  (cytoplasm)
   Genes: PAPLA_04166 or PAPLA_05598 or PAPLA_05918

2. allophanate hydrolase, EC 3.5.1.54, 6.3.4.6
   3 H+ + H2O + urea-1-carboxylic acid => 2 ammonium + 2 carbon dioxide  (cytoplasm)
   Genes: PAPLA_04166 or PAPLA_05598 or PAPLA_05918

Genes: PAPLA_04166, PAPLA_05598, PAPLA_05918

Subsystem: Atrazine degradation